Pathway figure: Diagram of the 5-lipoxygenase (5-LO) pathway for biosynthesis of the proinflmamatory leukotrienes (LT) LTA4, LTB4, LTC4, LTD4, and LTE4
Paper: Advances in the Genetic Basis of Coronary Artery Disease. Qing Wang. Curr Atheroscler Rep. ;7(3):235-241. PMC1783687, F2
Possible Homo sapiens genes, matched automatically to the figure's text: LTB4R2, ALOX5AP, DYM, CYSLTR2

Caption: Diagram of the 5-lipoxygenase (5-LO) pathway for biosynthesis of the proinflmamatory leukotrienes (LT) LTA4, LTB4, LTC4, LTD4, and LTE4. (AA—arachidonic acid; BLT1—high-affinity receptor for LTB4; BLT2—low-affinity receptor for LTB4; cPLA2—cytosolic phospholipase A2; CysLT— cysteinyl leukotrienes; FLAP—5-lipoxygenase-activating protein; Hydrolase—LTA4 hydrolase; Transferase—γ-glutamyl transferase; SMC—smooth muscle cell.)
